Organism: Homo sapiens
Source: OmniPath curated transcription factor targets

Targets, with the resources that list them (1):
- TCF4 (transcription factor 4): CollecTRI, DoRothEA, GEREDB, JASPAR, RegNetwork, SIGNOR, TRED, TRRUST; PMID 15126340, 15928669

Transcription factor: HOXB13 (homeobox B13)
